Acad8 (MGI:MGI:1914198)
GO-CAM causal activity model. Organism: Mus musculus.

Other statements:
- Acad8 (located in mitochondrion) [high throughput direct assay: PMID 18614015]